# RBL2 (RB transcriptional corepressor like 2)

Organism: Homo sapiens
Source: OmniPath curated transcription factor targets

Targets, with the resources that list them (4):
- E2F4 (E2F transcription factor 4): TRRUST; PMID 8575214
- RAD51 (RAD51 recombinase): TRRUST; PMID 21701264
- DNMT3B (DNA methyltransferase 3 beta): TRRUST; PMID 24316981
- BRCA1 (BRCA1 DNA repair associated): TRRUST; PMID 17106239, 21701264
